# yscB

Organism: Bacillus subtilis 168
Source: DBTBS 4.1

Genes
Genes Synonyms Direction Genome position Function COG ID
yscB
+ 2953795..2954460

 

Operon evidence: Northern blotting (0.6 kb transcript)
Reference: Serizawa M, et al. (2004)
Comments: A 0.9 kb yscAB transcript was also detected.

Promoters

Binding factor Regulation Location Absolute position Binding seq.(cis-element) Experimental evidence
SigD Promoter ND 2953735..2953791 AAGAAATGTAAAACAAAGTTAATCTCTGACCGATATAAGGAGCAGAAGGGAGCCTGA Serizawa M, et al. (2004): AR NB

Terminator

Terminator sequence Absolute position Position from stop codon Free energy [kcal/mol] Downstream of
AAAAAGCCAAGGCATTCAGCCTTGGCTTATCCTCCGATCAG
     >>>>>>>>     <<<<<<<<
2954471..2954491
11..31
-17.1
yscB
